DHX9: pathway-derived functional interactions
Reactome functional interaction network. Organism: Homo sapiens.

- DHX9 acts on [activation] NFKB1, NFKB2, RELA.
- DHX9 acts on [catalysis, same complex, shared input] ACIN1, AQR, BCAS2, BUD13, BUD31, CCAR1, CDC40, CDC5L, CHERP, CRNKL1, CTNNBL1, CWC15, CWC22, CWC27, DDX42, DDX46, DHX15, DHX16, DNAJC8, EIF4A3, GPKOW, HSPA8, ISY1, MFAP1, PHF5A, PLRG1, PNN, PPIE, PPIL1, PPP1R8, PRCC, PRPF19, PRPF38A, PUF60, RBM17, RBM22, RBM5, RBMX2, RNPS1, SAP18, SF3A1, SF3A2, SF3A3, SF3B1, SF3B2, SF3B3, SF3B4, SF3B5, SF3B6, SMNDC1, SNIP1, SNRPA1, SNRPB2, SNRPN, SNW1, TCERG1, U2SURP, UBL5, WBP4, XAB2, ZMAT2.
- DHX9 acts on [catalysis, shared input] CCDC12, PPIL2, PPIL3, RNF113A, ZNF830.
- DHX9 acts on and is acted on by [catalysis, same complex, shared input] PQBP1, SNRPB, SNRPD1, SNRPD2, SNRPD3, SNRPE, SNRPF, SNRPG, WBP11.
- DHX9 is acted on by [catalysis] EIF2AK2.
- DHX9 is acted on by [expression control] E2F1.
- DHX9 is functionally linked, without direction, to [same complex, shared input] ALYREF, DDX23, DDX39B, DDX5, EFTUD2, FUS, GTF2F1, GTF2F2, HNRNPA1, HNRNPA2B1, HNRNPA3, HNRNPC, HNRNPD, HNRNPF, HNRNPH1, HNRNPH2, HNRNPK, HNRNPL, HNRNPM, HNRNPR, HNRNPU, HTATSF1, IK, LSM2, LSM3, LSM4, LSM5, LSM6, LSM7, LSM8, LUC7L3, MTREX, MYD88, NCBP1, NCBP2, PCBP1, PCBP2, POLR2A, POLR2B, POLR2C, POLR2D, POLR2E, POLR2F, POLR2G, POLR2H, POLR2I, POLR2J, POLR2K, POLR2L, PPIH, PRP4K, PRPF3, PRPF31, PRPF4, PRPF40A, PRPF6, PRPF8, PTBP1, RBM10, RBM25, RBM39, RBM42, RBM7, RBMX, SART1, SF1, SMU1, SNRNP200, SNRNP27, SNRNP40, SNRNP70, SNRPA, SNRPC, SNU13, SRRM1, SRRM2, SRRT, SRSF1, SRSF10, SRSF11, SRSF12, SRSF2, SRSF3, SRSF4, SRSF5, SRSF6, SRSF7, SRSF8, SRSF9, SUGP1, TRA2B, TXNL4A, U2AF1, U2AF1L4, U2AF2, USP39, YBX1.
- DHX9 is functionally linked, without direction, to [same complex] CD2BP2, CLP1, CPSF1, CPSF2, CPSF3, CPSF4, CPSF6, CPSF7, CSTF1, CSTF2, CSTF2T, CSTF3, CWC25, DHX38, ELAVL1, ELAVL2, FIP1L1, HNRNPA0, HNRNPUL1, NUDT21, PABPN1, PAPOLA, PCF11, SYMPK, WDR33.